Caption: Potential biosynthetic pathway to bottromycin A2. The order of the posttranslational modifications is currently not known and hence the order depicted is arbitrary. The precursor peptide sequences for the currently known bottromycins are shown at the top. Variations in the posttranslational modifications morph these precursor sequences into the structures shown in .
Paper: Ribosomally synthesized and post-translationally modified peptide natural products: overview and recommendations for a universal nomenclature. Paul G. Arnison, et al. Nat Prod Rep. ;30(1):108-160. PMC3954855, F15
Pathway figure: Potential biosynthetic pathway to bottromycin A2
